Regulated entity: ZNF281
Type: protein
Organism: Homo sapiens
Identifier: Q9Y2X9
Protein name: Zinc finger protein 281

Curated causal relations that act on it:
1. GSK3B (Glycogen synthase kinase-3 beta) destabilizes ZNF281 by phosphorylation at Ser638 (PRVDLHTsGEHSELV).
  Evidence (PMID 29179460; Homo sapiens, colorectal cancer cell): GSK-3beta phosphorylation-dependent degradation of ZNF281 by beta-TrCP2 suppresses colorectal cancer progression 
2. FBXW11 (F-box/WD repeat-containing protein 11) destabilizes ZNF281 by ubiquitination; target modified by phosphorylation:Ser638.
  Evidence (PMID 29179460; Homo sapiens, colorectal cancer cell): E3 ligase the beta-transducin repeat-containing protein 2 (beta-TrCP2) governs the ubiquitination and degradation of ZNF281. In human CRC specimens, endogenous beta-TrCP2 were inversely correlated with ZNF281.